Text mining of the figure suggests these Homo sapiens genes: PDCD1, IL2, ENTPD1, IL10, NT5E, IL12B, CTLA4, IL12A, TGFB1, TNF, HIF1A, TGFB2, FOXP3, TGFB3

Caption: Partially through stabilization of HIF-1α, hypoxia in inflamed and cancerous tissues drives the intracellular accumulation of adenosine by causing decreased ATP and adenosine kinase (AK) activity as well as increasing intracellular AMP and 5′-nucleotidase activity (5′N). Additionally, HIF-1α activity drives increased expression of the 5′-ectonucleotidases CD39 and CD73, which are transmembrane proteins that catalyze the enzymatic breakdown of ATP to adenosine. Both of these mechanisms lead to significant elevation of extracellular adenosine concentrations in the microenvironment. Signaling through two Gs-protein-coupled adenosine receptors (A2aR and A2bR), adenosine triggers an increase in the intracellular signaling molecule cyclic AMP (cAMP). Within immune effector cells such as cytotoxic T cells and NK cells, cAMP causes a buildup of a range of immunosuppressive factors (TGF-β, IL-10, CTLA-4, PD-1, Galectin-1, FoxP3), as well as the down-regulation of key effector molecules (IL-2, INF-γ, TNF-α, perforin, IL-12, MIP1α) involved in an active immune response. A2aR, adenosine A2a receptor; A2bR, adenosine A2b receptor; CTLA-4, cytotoxic T-lymphocyte-associated protein 4; FoxP3, forkhead box P3; HIF1-α, hypoxia inducible factor-1α; INFγ, interferon-γ; IL-2, interleukin-2; IL-10, interleukin-10; IL-12, interleukin-12; MIP1α, macrophage inflammatory protein 1α; PD-1, programmed cell death protein 1; TGF-β, transforming growth factor-β; TNFα, tumor necrosis factor-α.
Paper: Something in the Air: Hyperoxic Conditioning of the Tumor Microenvironment for Enhanced Immunotherapy. Robert D. Leone, et al. Cancer Cell. 2015 Apr 13;27(4):435-436. PMC4696011, F1
Pathway figure: Something in the Air: Hyperoxic Conditioning of the Tumor Microenvironment for Enhanced Immunotherapy
